Gly-Tyr (cpd15606) in ModelSEED biochemistry

formula C11H14N2O4, charge 0, mass 238.0

Formed in:
- ATP + Glycine + L-Tyrosine <=> ADP + Phosphate + H+ + Gly-Tyr (rxn09918)
- H2O [inside] + ATP [inside] + Gly-Tyr [outside] => ADP [inside] + Phosphate [inside] + H+ [inside] + Gly-Tyr [inside] (rxn12851, EC 3.A.1.5.-)
Consumed in:
- H2O + Gly-Tyr <=> Glycine + L-Tyrosine (rxn12847, EC 3.4.11.2)